Curated chemical-gene interactions, Comparative Toxicogenomics Database
Organism: Rattus norvegicus

The compound results in decreased expression of:
- Pcna (PMID 17927505)

Interactions in context:
- APP protein modified form results in decreased abundance of the compound (PMID 25654502)
- Resveratrol inhibits the reaction [APP protein modified form results in decreased abundance of the compound] (PMID 25654502)
- the compound inhibits the reaction [TNF protein results in decreased export of Potassium] (PMID 17337591)

Effects on cell and tissue processes:
- the compound inhibits the reaction [diethyl maleate results in increased cell death], in Hepatocytes, Cells, Cultured (PMID 10967318)
- the compound inhibits the reaction [Ethyl Methanesulfonate results in increased cell death], in Hepatocytes, Cells, Cultured (PMID 10967318)
- [Glutathione co-treated with the compound] inhibits the reaction [Doxorubicin results in increased membrane lipid catabolic process], in Liver, Microsomes (PMID 7744298)
- the compound inhibits the reaction [diethyl maleate results in increased membrane lipid catabolic process], in Hepatocytes, Cells, Cultured (PMID 10967318)
- the compound inhibits the reaction [Ethyl Methanesulfonate results in increased membrane lipid catabolic process], in Hepatocytes, Cells, Cultured (PMID 10967318)
- the compound inhibits the reaction [Cyclosporine results in decreased oxidative phosphorylation], in Brain (PMID 15339861)
- the compound inhibits the reaction [Cyclosporine results in increased response to oxidative stress], in Brain (PMID 15339861)

Compound: Tocopherols (MeSH D024505)
